Reaction: H2O + m+n Carboxymethylcellulose <-> n Carboxymethylcellulose + m Carboxymethylcellulose (SABIO-RK)